RAPGEF4-AS1 (Homo sapiens): relations recorded in Comparative Toxicogenomics Database

RAPGEF4-AS1 is affected by entinostat [PMID 27188386]; propofol [PMID 35238236].